MNXR133624: glucuronosyl-N-acetylgalactosaminyl-proteoglycan 4-beta-N-acetylgalactosaminyltransferase

Reaction: UDP (MNXM1102128) + Unknown (MNXM1104963) = UDP-alpha-D-glucuronate (MNXM1104890) + Chondroitin sulfate (MNXM736613)
Not balanced or not checked.
Compounds:
- UDP (MNXM1102128; chebi:58223), C9H11N2O12P2, charge -3, SMILES O=C1C=CN([C@@H]2O[C@H](COP(=O)([O-])OP(=O)([O-])[O-])[C@@H](O)[C@H]2O)C(=O)N1
- Unknown (MNXM1104963; sabiorkM:7)
- UDP-alpha-D-glucuronate (MNXM1104890; chebi:58052), C15H19N2O18P2, charge -3, SMILES O=C1C=CN([C@@H]2O[C@H](COP(=O)([O-])OP(=O)([O-])O[C@H]3O[C@H](C(=O)[O-])[C@@H](O)[C@H](O)[C@H]3O)[C@@H](O)[C@H]2O)C(=O)N1
- Chondroitin sulfate (MNXM736613; sabiorkM:5156), C14H21NO14S*2, charge 0, SMILES [*]OC1OC(COS(=O)(=O)O)C(O)C(OC2OC(C(=O)O)C([*])C(O)C2O)C1NC(C)=O
EC numbers: 2.4.1.175 (glucuronosyl-N-acetylgalactosaminyl-proteoglycan 4-beta-N-acetylgalactosaminyltransferase)

The same reaction in each source database:
- SABIO-RK 8014: UDPglucuronate + Chondroitin sulfate = Unknown + UDP
